Txlna (MGI:MGI:105968)
GO-CAM causal activity model. Organism: Mus musculus.

Annotated activities:
- Txlna acts causally upstream of or within B cell activation [PMID 9798653]